Pathway figure: EphA2 signaling in normal (A) and cancer (B) cells
Paper: EphA2 and EGFR: Friends in Life, Partners in Crime. Can EphA2 Be a Predictive Biomarker of Response to Anti-EGFR Agents?. Mario Cioce, et al. Cancers (Basel). 2021 Feb;13(4):700. PMC7915460, F2
Automatic matches of the figure's words to Homo sapiens gene names (unchecked): EPHA2, EGFR, CDH1, SRC, RHO, CDC42, CBL

Caption: EphA2 signaling in normal (A) and cancer (B) cells. (A) In untransformed cells, EphA2 is engaged by its ligands, mainly EphrinA1 and highly tyrosine-phosphorylated. This mediates cell adhesion/repulsion through activation of Rac/Rho GTPAses and RASGap. Ligand binding also mediates inhibition of MAPK and AKT. Upon ligand binding, the EphA2 is targeted to endosomes in a CBL-mediated process. (B) In cancer cells, unliganded and overexpressed EphA2 is mainly phosphorylated in ser897 by PI3k/AKT, ERK/RSK, PKA, and PKC, in response to oncogenic stimuli The Akt-mTORC1, Raf-MEK-ERK, and Pyk2-Src-ERK signaling pathways were identified as the downstream signaling of the EphA2 non-canonical pathway. S897-phosphorylated EphA2 recruits Ephexin4 that in turn acts on RhoG to promote cell migration and anoikis resistance (this latter effect through a RhoG-AKT pathway). Further, FAK-integrin mediates cell adhesion and migration and may promote CSC features, including drug resistance (please also see Figure 3). The phospho-tyrosine content of EphA2 is also reduced by the LMW-PTPase, frequently overexpressed in cancer. The pro-tumorigenic contribution of EphA2 may thus derive from ligand independency, overexpression, reduced phospho-tyrosine content, and increased serine/threonine phosphorylation. Additionally, ligand-stimulated EphA2 negatively modulates the recycling of EGFR, by inhibiting AKT/PIKfyve, thus reducing the amount of available EGFR on the plasma membrane and migration. On the other hand, such feedback is attenuated in transformed cells, where EGFR levels in the plasma membrane are increased and this correlates with ligand independency of EphA2 and activation of motile responses to EGF.
